Protein signaling networks regulating autophagy
The Messenger Apps of the cell: Extracellular Vesicles as Regulatory Messengers of Microglial Function in the CNS. Adeyemi A. Olanrewaju, et al. J Neuroimmune Pharmacol. ;15(3):473-486. PMC7483331, F2

Main signaling proteins and pathway networks that carry the task of regulating autophagy through effects on phagophore formation or autophagosome formation are shown. Proteins that undergo activity changes during infection, resulting in modulation of the autophagy response, are designated with a black star. Proteins involved in the exosome pathway that also regulate autophagy are designated with a red star. The regulatory proteins that have been shown to influence autophagy response in microglia are designated with a gold star. Red lines indicate inhibition. Green line designates inhibition that ultimately results in induction of autophagy. Black arrows indicate activation.

Possible Homo sapiens genes, matched automatically to the figure's text: ATG12, ATG101, PDK1, CD63, STAT3, SRC
